Curated chemical-gene interactions, Comparative Toxicogenomics Database
Organism: Danio rerio

The compound analog results in decreased activity of protein:
- gstr (PMID 31706034)

Compound: di-n-butyltin (MeSH C056189)
